RHEA:58792: Fe(III)-petrobactin(out) + ATP + H2O = Fe(III)-petrobactin(in) + ADP + phosphate + H(+)

Participants:
- Fe(III)-petrobactin [Fe(III)-petrobactin(1−)] (outside): CHEBI:142779; formula C34H46FeN6O11, charge -1; SMILES O=C1CC23CC(=O)NCCCC[NH2+]CCCNC(=O)c4ccc5c(c4)O[Fe-3]4(OC2=O)(Oc2ccc(cc2O4)C(=O)NCCC[NH2+]CCCCN1)(O5)O3
- ATP [ATP(4−)]: CHEBI:30616; formula C10H12N5O13P3, charge -4; SMILES Nc1ncnc2c1ncn2[C@@H]1O[C@H](COP(=O)([O-])OP(=O)([O-])OP(=O)([O-])[O-])[C@@H](O)[C@H]1O
- H2O [water]: CHEBI:15377; formula H2O, charge 0; SMILES O
- Fe(III)-petrobactin [Fe(III)-petrobactin(1−)] (inside): CHEBI:142779; formula C34H46FeN6O11, charge -1; SMILES O=C1CC23CC(=O)NCCCC[NH2+]CCCNC(=O)c4ccc5c(c4)O[Fe-3]4(OC2=O)(Oc2ccc(cc2O4)C(=O)NCCC[NH2+]CCCCN1)(O5)O3
- ADP [ADP(3−)]: CHEBI:456216; formula C10H12N5O10P2, charge -3; SMILES Nc1ncnc2c1ncn2[C@@H]1O[C@H](COP(=O)([O-])OP(=O)([O-])[O-])[C@@H](O)[C@H]1O
- phosphate [hydrogenphosphate]: CHEBI:43474; formula HO4P, charge -2; SMILES O=P([O-])([O-])O
- H(+) [hydron]: CHEBI:15378; formula H, charge 1; SMILES [H+]
Reaction SMILES (left to right): O=C1CC23CC(=O)NCCCC[NH2+]CCCNC(=O)C4=CC5=C(C=C4)O[Fe-3]4(OC2=O)(OC2=C(C=C(C=C2)C(=O)NCCC[NH2+]CCCCN1)O4)(O5)O3.NC1=NC=NC2=C1N=CN2[C@@H]1O[C@H](COP(=O)([O-])OP(=O)([O-])OP(=O)([O-])[O-])[C@@H](O)[C@H]1O.[H]O[H]>>O=C1CC23CC(=O)NCCCC[NH2+]CCCNC(=O)C4=CC5=C(C=C4)O[Fe-3]4(OC2=O)(OC2=C(C=C(C=C2)C(=O)NCCC[NH2+]CCCCN1)O4)(O5)O3.NC1=NC=NC2=C1N=CN2[C@@H]1O[C@H](COP(=O)([O-])OP(=O)([O-])[O-])[C@@H](O)[C@H]1O.O=P([O-])([O-])O.[H+]
Status: approved, transport across a membrane, chemically balanced.
Specific form of: a Fe(III)-siderophore(out) + ATP + H2O = a Fe(III)-siderophore(in) + ADP + phosphate + H(+) (RHEA:15597)

Literature: PMID:19955416, PMID:22429808
